Organism: multiple species (generic pathway)

Steps (the source gives no order; links and order are inferred where one step's product is used by another):

(1) State transition
2-keto-isovalerate + Acetyl-CoA + H2O → CoA + 3-carboxy-3-hydroxy-isocaproate
Catalyst: 2-Isopropylmalate synthase
Where:
  2-Isopropylmalate synthase: family of Aquifex aeolicus VF5 leuA; Arabidopsis thaliana MAM1, MAM3; Bacillus subtilis subsp. subtilis str. 168 leuA; Bacteroides thetaiotaomicron VPI-5482 leuA, BT_1858; Deinococcus radiodurans R1 = ATCC 13939 = DSM 20539 leuA; Gloeobacter violaceus PCC 7421 leuA; Leptospira interrogans serovar Lai str. 56601 leuA1; Methanosarcina acetivorans C2A aksA, leuA, MA_4264, cimA; Neurospora crassa OR74A leu-4; Rhodopirellula baltica SH 1 leuA; Saccharomyces cerevisiae S288C LEU9, LEU4; Schizosaccharomyces pombe 972h- leu3; Streptomyces coelicolor A3(2) leuA; Thermotoga maritima MSB8 leuA
Followed by: step 2

(2) State transition
3-carboxy-3-hydroxy-isocaproate → 2-threo-hydroxy-3-carboxy-isocaproate
Catalyst: Isopropylmalate isomerase
Where:
  Isopropylmalate isomerase: family of Aquifex aeolicus VF5 leuC; Bacillus subtilis subsp. subtilis str. 168 leuC, leuD; Deinococcus radiodurans R1 = ATCC 13939 = DSM 20539 leuC1, leuC2; Escherichia coli K-12 leuC, leuD; Methanocaldococcus jannaschii DSM 2661 leuC, hacA; Methanosarcina acetivorans C2A leuC, hacA; Mycobacterium tuberculosis H37Rv leuC, leuD; Mycosarcoma maydis LEU1; Pseudomonas aeruginosa PAO1 leuC, leuD; Pyrobaculum aerophilum str. IM2 leuC; Saccharolobus solfataricus P2 leuC; Saccharomyces cerevisiae S288C LEU1; Schizosaccharomyces pombe 972h- leu2; Streptomyces coelicolor A3(2) leuD, leuC; Synechocystis sp. PCC 6803 substr. Kazusa leuC; Thermotoga maritima MSB8 leuC1, leuC2; Yarrowia lipolytica CLIB122 YALI0_B01364g
Followed by: step 3

(3) State transition
NAD + 2-threo-hydroxy-3-carboxy-isocaproate → 2-keto-4-methyl-pentanoate + NADH + CO2
Catalyst: 3-Isopropylmalate dehydrogenase
Where:
  3-Isopropylmalate dehydrogenase: family of Aquifex aeolicus VF5 leuB; Arabidopsis thaliana IMDH1, IMDH3; Bacillus subtilis subsp. subtilis str. 168 leuB; Bacteroides thetaiotaomicron VPI-5482 leuB; Deinococcus radiodurans R1 = ATCC 13939 = DSM 20539 leuB; Eremothecium gossypii ATCC 10895 LEU2; Leptospira interrogans serovar Lai str. 56601 leuB; Methanocaldococcus jannaschii DSM 2661 leuB; Methanosarcina acetivorans C2A leuB; Mycobacterium tuberculosis H37Rv leuB; Neurospora crassa OR74A leu-1; Parastagonospora nodorum SN15 A0A7U2ERP4; Pseudomonas aeruginosa PAO1 leuB; Pyrobaculum aerophilum str. IM2 PAE1995; Saccharolobus solfataricus P2 leuB; Saccharomyces cerevisiae S288C LEU2; Schizosaccharomyces pombe 972h- leu1; Streptomyces coelicolor A3(2) leuB; Synechocystis sp. PCC 6803 substr. Kazusa leuB; Thermotoga maritima MSB8 leuB; Yarrowia lipolytica CLIB122 LEU2
Followed by: step 4

(4) State transition
2-keto-4-methyl-pentanoate + glutamate → leucine + 2-ketoglutarate
Catalyst: Branched chain amino acid aminotransferase
Where:
  Branched chain amino acid aminotransferase: family of Homo sapiens BCAT2, BCAT1; Anopheles gambiae 1272265; Aquifex aeolicus VF5 ilvE; Arabidopsis thaliana BCAT6, BCAT7, BCAT3, BCAT4; Bacillus subtilis subsp. subtilis str. 168 ilvK, ilvE; Bos taurus BCAT1, BCAT2; Caenorhabditis briggsae A0AAE9CW11; Caenorhabditis elegans Y44A6D.5, bcat-1; Canis lupus familiaris BCAT1; Deinococcus radiodurans R1 = ATCC 13939 = DSM 20539 DR_1626; Drosophila melanogaster Bcat; Halobacterium salinarum NRC-1 ilvE2; Macaca mulatta BCAT1, BCAT2; Methanocaldococcus jannaschii DSM 2661 ilvE; Methanosarcina acetivorans C2A ilvE; Mus musculus Bcat2, Bcat1; Mycobacterium tuberculosis H37Rv ilvE; Neurospora crassa OR74A NCU04292; Oryza sativa Japonica Group Os05g0558400; Pseudomonas aeruginosa PAO1 ilvE; Pyrobaculum aerophilum str. IM2 ilvE; Rattus norvegicus Bcat2, Bcat1; Saccharomyces cerevisiae S288C BAT1, BAT2; Streptomyces coelicolor A3(2) ilvE; Synechocystis sp. PCC 6803 substr. Kazusa ilvE

Participating genes (2): BCAT1, BCAT2

Name of the pathway: Leucine biosynthesis
PANTHER Pathway P02749

The biosynthesis of the amino acid leucine critical to protein synthesis.
Website=www.biocyc.org/Ecoli/Pathway/
Reference: Biochemistry (text) Voet and Voet